Left side:
- a 1,2-diacyl-sn-glycero-3-phospho-(1'-sn-glycerol) [1,2-diacyl-sn-glycero-3-phospho-(1'-sn-glycerol)(1−)]: CHEBI:64716; formula C8H12O10PR2, charge -1; SMILES *C(=O)OC[C@H](COP(=O)([O-])OC[C@@H](O)CO)OC(*)=O
- H2O [water]: CHEBI:15377; formula H2O, charge 0; SMILES O
Right side:
- sn-glycerol 3-phosphate [sn-glycerol 3-phosphate(2−)]: CHEBI:57597; formula C3H7O6P, charge -2; SMILES O=P([O-])([O-])OC[C@H](O)CO
- a 1,2-diacyl-sn-glycerol [1,2-diacyl-sn-glycerol]: CHEBI:17815; formula C5H6O5R2, charge 0; SMILES [1*]C(=O)OC[C@H](CO)OC([2*])=O
- H(+) [hydron]: CHEBI:15378; formula H, charge 1; SMILES [H+]
Reaction SMILES (left to right): *C(=O)OC[C@H](COP(=O)([O-])OC[C@@H](O)CO)OC(*)=O.[H]O[H]>>O=P([O-])([O-])OC[C@H](O)CO.[1*]C(=O)OC[C@H](CO)OC([2*])=O.[H+]
Status: approved, chemically balanced.

Enzymes curated in Swiss-Prot (2 proteins, 2 organisms):
- Saccharomyces cerevisiae (strain ATCC 204508 / S288c) (Baker's yeast): PGC1, Phosphatidylglycerol phospholipase C (Q08959; physiological direction left-to-right; experimental; PMID:18434318)
- Schizosaccharomyces pombe (strain 972 / ATCC 24843) (Fission yeast): SPAC4D7.02c, Phosphatidylglycerol phospholipase C (O14169; physiological direction left-to-right; by similarity)

Literature: PMID:18434318

These participants make up RHEA:32927: a 1,2-diacyl-sn-glycero-3-phospho-(1'-sn-glycerol) + H2O = sn-glycerol 3-phosphate + a 1,2-diacyl-sn-glycerol + H(+)
Gene Ontology function: GO:0034479 phosphatidylglycerol phospholipase C activity
Cross-references: MetaCyc RXN-10807
